Curated chemical-gene interactions, Comparative Toxicogenomics Database
Organism: Homo sapiens

The compound results in increased cleavage of protein:
- CASP3, CASP9, OPA1, PARP1 (PMID 34560126)

The compound results in decreased expression of protein:
- MFN2 (PMID 34560126)

The compound affects the localization of protein:
- PINK1 (PMID 34560126)

Effects on cell and tissue processes:
- ATG5 protein affects the reaction [the compound results in increased apoptotic process], in HeLa Cells (PMID 34560126)
- the compound results in increased apoptotic process, in HeLa Cells (PMID 34560126)
- the compound promotes the reaction [Cycloheximide results in increased autophagosome assembly], in HeLa Cells (PMID 34560126)
- the compound results in increased autophagosome assembly, in HeLa Cells (PMID 34560126)
- Wortmannin inhibits the reaction [the compound results in increased autophagosome assembly], in HeLa Cells (PMID 34560126)
- the compound results in increased cell death, in HeLa Cells (PMID 34560126)
- the compound results in decreased mitochondrion organization, in HeLa Cells, Mitochondria (PMID 34560126)
- Ammonium Chloride promotes the reaction [the compound results in increased protein lipidation], in HeLa Cells (PMID 34560126)
- the compound results in increased protein lipidation, in HeLa Cells (PMID 34560126)

Compound: lamellarin D (MeSH C455554)
